Mathematical modeling and qualitative analysis of insulin therapies (CellML model, repository ModelEngineering/ExplorerSB)

This CellML model runs in PCenv, COR and OpenCell to recreate the published results. The initial conditions were not explicitly defined in the paper, but were extrapolated from Table 1 and Figure 2. The model was then run until it reached a steady state, and new intial values were taken from the steady state.
ABSTRACT: We propose a dynamical model for the pulsatile secretion of the hypothalamo-pituitary-adrenal axis. This model takes into account both the binding of hormone with proteins in the plasma and tissues and mutual interactions of the hormones in the system. The deductions from this model are in good agreement with experiment results.
The original paper reference is cited below:
A dynamical model for the pulsatile secretion of the hypothalamo-pituitary-adrenal axis, Yi-Wei Liu, Zhi-Hong Hu, Jian-Hua Peng, and Bing-Zheng Liu, 1999, Mathematical and Computer Modelling, 29 (Issue 4), 103-110. (No Pubmed ID)

Component x1
  values: x1 = 0.01067 microg l
  d(x1)/dtime = a1 + (a2 + a3 * x1 + a4 * x1^2) / (1 + a5 * x1 + a6 * x1^2 + a7 * x3 + a8 * x3^2) - lambda_1 * x1
Component x2
  values: x2 = 0.04665 microg l
  d(x2)/dtime = (a9 + a10 * x1 + a11 * x1^2) / (1 + a12 * x1 + a13 * x1^2 + a14 * x3 + a15 * x3^2) - lambda_2 * x2
Component x3
  values: x3 = 6.51 microg l
  d(x3)/dtime = a16 + (a17 * x1 + a18 * x1^2 + a19 * x2 + a20 * x2^2) / (1 + a21 * x1 + a22 * x1^2 + a23 * x2 + a24 * x2^2) + a25 * x4 + a26 * x5 - lambda_3_ * x3
Component x4
  values: x4 = 60.61 microg l
  d(x4)/dtime = a27 * x3 - lambda_4_ * x4
Component x5
  values: x5 = 12.61 microg l
  d(x5)/dtime = a28 * x3 - lambda_5_ * x5
Component model_parameters
  values: a1 = 1.7e-05 flux, a2 = 0.0023 flux, a3 = 0.6 first order rate constant, a4 = 45 second order rate constant, a5 = 36 per microg l, a6 = 216 per microg l2, a7 = 0.28 per microg l, a8 = 0.36 per microg l2, a9 = 0.0003 flux, a10 = 0.18 first order rate constant, a11 = 150 second order rate constant, a12 = 18 per microg l, a13 = 460 per microg l2, a14 = 0.46 per microg l, a15 = 0.1 per microg l2, a16 = 0.04 flux, a17 = 150 first order rate constant, a18 = 3800 second order rate constant, a19 = 57 first order rate constant, a20 = 2600 second order rate constant, a21 = 200 per microg l, a22 = 9400 per microg l2, a23 = 10 per microg l, a24 = 320 per microg l2, a25 = 0.04 first order rate constant, a26 = 0.00097 first order rate constant, a27 = 0.57 first order rate constant, a28 = 0.0017 first order rate constant, lambda_1 = 0.059 first order rate constant, lambda_2 = 0.028 first order rate constant, lambda_3 = 0.0986 first order rate constant, lambda_4 = 0.024 first order rate constant, lambda_5 = 3e-05 first order rate constant
  lambda_3_ = lambda_3 + a27 + a28
  lambda_4_ = lambda_4 + a25
  lambda_5_ = lambda_5 + a26